type III restriction enzyme
KEGG ortholog K01156
Symbol: res
EC: 3.1.21.5

Functional classification:
* KEGG Orthology (KO) > Brite Hierarchies > Protein families: signaling and cellular processes > Prokaryotic defense system
* Enzymes > 3. Hydrolases > 3.1  Acting on ester bonds > 3.1.21  Endodeoxyribonucleases producing 5'-phosphomonoesters > 3.1.21.5  type III site-specific deoxyribonuclease
* Prokaryotic defense system > Restriction and modification system (R-M system) > Type III R-M system

Cross-references:
* COG: COG3587
* GO: 0015668

References:
* Rao DN et al. Type III restriction-modification enzymes: a historical perspective. Nucleic Acids Res 42:45-55 (2014) doi:10.1093/nar/gkt616
* Dartois V et al. Sequence of the Salmonella typhimurium StyLT1 restriction-modification genes: homologies with EcoP1 and EcoP15 type-III R-M systems and presence of helicase domains. Gene 127:105-10 (1993) PMID:8387444
